MNXR150180: (+)-marmesin,[reduced NADPH---hemoprotein reductase]:oxygen oxidoreductase

Reaction: acetone (MNXM398) + psoralen (MNXM4091) + [Oxidized NADPH---hemoprotein reductase] (MNXM729103) + 2 H2O (WATER) = [Reduced NADPH---hemoprotein reductase] (MNXM728239) + (7S)-marmesin (MNXM735083) + O2 (MNXM735438)
Not balanced or not checked.
Compounds:
- acetone (MNXM398; chebi:15347), C3H6O, charge 0, SMILES CC(C)=O
- psoralen (MNXM4091; chebi:27616), C11H6O3, charge 0, SMILES O=C1C=CC2=CC3=C(C=C2O1)OC=C3
- [Oxidized NADPH---hemoprotein reductase] (MNXM729103; keggC:C03161)
- H2O (WATER; mnx:WATER), H2O, charge 0, SMILES [H]O[H]
- [Reduced NADPH---hemoprotein reductase] (MNXM728239; keggC:C03024)
- (7S)-marmesin (MNXM735083; chebi:6695), C14H14O4, charge 0, SMILES CC(C)(O)[C@@H]1CC2=CC3=C(C=C2O1)OC(=O)C=C3
- O2 (MNXM735438; chebi:15379), O2, charge 0, SMILES O=O
EC numbers: 1.14.14.141 (psoralen synthase)

The same reaction in each source database:
- KEGG R08207 ((+)-marmesin,[reduced NADPH---hemoprotein reductase]:oxygen oxidoreductase): Marmesin + [Reduced NADPH---hemoprotein reductase] + Oxygen <=> Psoralen + [Oxidized NADPH---hemoprotein reductase] + Acetone + 2 H2O
